Ortholog: aminopeptidase S
KEGG ortholog K19702
EC: 3.4.11.24

## Functional classification
* KEGG Orthology (KO) > Brite Hierarchies > Protein families: metabolism > Peptidases and inhibitors
* Enzymes > 3. Hydrolases > 3.4  Acting on peptide bonds (peptidases) > 3.4.11  Aminopeptidases > 3.4.11.24  aminopeptidase S
* Peptidases and inhibitors > Metallo peptidases > Family M28: aminopeptidase Y family

## Cross-references
* COG: COG2234

## References
* Ben-Meir D et al. Specificity of Streptomyces griseus aminopeptidase and modulation of activity by divalent metal ion binding and substitution. Eur J Biochem 212:107-12 (1993) PMID:8444149
